ABC multidrug transporter MDR1 (gene MDR1, UniProt A0A059J0G5, HMDBP12165); also called Multidrug resistance protein 1

Organism: Trichophyton interdigitale MR816
Specific function: Pleiotropic ABC efflux transporter that may be involved in the modulation susceptibility to a wide range of unrelated cytotoxic compounds, including ethidium bromide, ketoconazole, cycloheximide, fluconazole, griseofulvin, imazalil and itraconazole.
Domains: ABC_tran (PF00005), ABC2_membrane (PF01061), ABC2_membrane_7 (PF19055), ABC_trans_N (PF14510), PDR_CDR (PF06422)

Associated metabolites
Cycloheximide

Gene Ontology
Cellular component: plasma membrane; integral to membrane
Molecular function: ATP binding; ATPase-coupled transmembrane transporter activity

References
PMID 29467168, PMID 16519017, PMID 27121717